MPI (Homo sapiens): relations recorded in Recon X
Pathway Commons derived these pairs by rule from the database's reactions. Any PMIDs belong to those reactions, and may not test the pair.

MPI catalyses a step that follows the step catalysed by AACS [PMID 7061426, 7150652, 8717435, 16906315]; ACSS1 [PMID 7061426, 7150652, 8717435, 16906315]; ACSS2 [PMID 7061426, 7150652, 8717435, 16906315]; ACSS3 [PMID 7061426, 7150652, 8717435, 16906315]; FBP2 [PMID 3080572, 8307007, 9382095, 9525984, 9585601, 9678974 and 3 more]; GNPDA1 [PMID 3080572, 8307007, 9438414, 9525984, 9585601, 9714720 and 5 more]; GNPDA2 [PMID 3080572, 8307007, 9438414, 9525984, 9585601, 9714720 and 5 more]; GPI [PMID 819039, 2241164, 8530082, 19064002]; HK1; HK2; HK3; HKDC1; OTC [PMID 7061426, 7150652, 8717435, 16906315]; PFKFB1 [PMID 3080572, 7574501, 8119488, 8307007, 9525984, 9585601 and 11 more]; PFKFB2 [PMID 11069105]; PFKFB3 [PMID 17499765]; PFKFB4 [PMID 8830046]; PGM2; PMM1; TALDO1 [PMID 3080572, 8300619, 8307007, 9525984, 9585601, 10869557 and 4 more]; TKT [PMID 3080572, 8307007, 8419340, 9357955, 9525984, 9585601 and 3 more]; TKTL2.
MPI catalyses a step that precedes the step catalysed by ALDH5A1 [PMID 4276999, 11945275]; GFPT1 [PMID 1460020, 10198162, 11842094]; GFPT2 [PMID 1460020, 10198162, 11842094]; GPI [PMID 819039, 2241164, 8530082, 19064002]; KIAA0319 [PMID 4276999, 11945275]; NANS [PMID 10749855]; PFKFB1 [PMID 12379646]; PFKFB2 [PMID 11069105]; PFKFB3 [PMID 17499765]; PFKFB4 [PMID 8830046]; PFKL [PMID 22923583]; PFKM [PMID 4241008]; PFKP [PMID 4241008]; PGM2; PMM1 [PMID 8307007, 9070917, 9119384, 9140401, 10980531]; TALDO1; TKT; TKTL2.
MPI controls consumption of D-fructose 6-phosphate(2-); D-mannose 6-phosphate.
MPI controls production of D-fructose 6-phosphate(2-); D-mannose 6-phosphate [PMID 8307007, 10980531].